Possible Homo sapiens genes, matched automatically to the figure's text: NGF, RHOA, RAMP1, MTOR, BDNF, DCC, ADO, GZMB, RAC1, CDC42

Caption: Molecular signaling in gastrointestinal tumors. (A) NGF specifically binds to the high-affinity TrkA receptor, activating the PI3K/Akt/mTOR pathway, and works together with the low-affinity receptor p75NTR to exert immune functions. Tumor cells recruit sensory nerves to release CGRP, which triggers the PI3K-Akt/CaMK pathway via the RAMP1 receptor, forming a positive feedback loop known as the “NGF-CGRP” circuit. (B) BDNF binds to the TrkB receptor, activating both the PI3K/AKT/mTOR and RAS/MAPK pathways, thereby enhancing tumor survival. Lactate activates NF-κB-dependent BDNF secretion through CAFs, creating a drug-resistant niche. (C) Netrin-1 binds to the A2BR receptor on MDSCs, activating the cAMP/PKA/CREB pathway and enhancing immunosuppressive functions. It also induces the phosphorylation of FAK, Rac1 and Cdc42 to promote axon growth via the DCC receptor. (D) The CD39-CD73 cascade generates ADO, which inhibits CD8+ T cell function via the adenosine A2A receptor (A2AR) and activates PI3K-AKT-mTOR to induce epithelial-mesenchymal transition (EMT)
Paper: From neuro-immune command circuits to microbiota-mediated regulation in the gastrointestinal tumor microenvironment. Yuhan Chen, et al. Front Immunol. 2026 Jan 28;17(NA). PMC12891202, F1
Pathway figure: Molecular signaling in gastrointestinal tumors
